C4a-C5a:*-C6a:C1a+O4a-C1a+O5a
KEGG reaction class RC01194 (atom-type changes at the reaction centre, the different atoms and the matched atoms)

[Substrate-product pairs]
  Pyruvate / Acetaldehyde

[Reactions]
  Pyruvate <=> Acetaldehyde + CO2 (R00224)
